PIP5K1B, phosphatidylinositol-4-phosphate 5-kinase, type I, beta (Homo sapiens)

Lipid-related gene in the LIPID MAPS Proteome Database (LMP004765). Gene ID 8395. UniProt O14986.

Synonyms: MSS4; STM7
Alternate names: phosphatidylinositol 4-phosphate 5-kinase type-1 beta; PIP5KIbeta; PIP5K1-beta; protein STM-7; ptdIns(4)P-5-kinase 1 beta; phosphatidylinositol 4-phosphate 5-kinase type I beta; phosphatidylinositol-4-phosphate 5-kinase type-1 beta; type I phosphatidylinositol 4-phosphate 5-kinase beta; type I phosphatidylinositol-4-phosphate 5-kinase beta
Map Location: 9q13
EC Number: 2.7.1.68
Catalytic Activity: ATP + 1-phosphatidyl-1D-myo-inositol 4- phosphate = ADP + 1-phosphatidyl-1D-myo-inositol 4,5-bisphosphate.
Function: Participates in the biosynthesis of phosphatidylinositol 4,5-bisphosphate. Mediates RAC1-dependent reorganization of actin filaments. Contributes to the activation of PLD2. Together with PIP5K1A is required after stimulation of G-protein coupled receptors for stable platelet adhesion (By similarity).
Similarity: Contains 1 PIPK domain. {ECO
Subcellular Location: Endomembrane system . Note=Associated with membranes.
Subunit: Interacts with RAC1, AJUBA, PLD1, PLD2 and ARF1.
Tissue Specificity: Detected in heart, pancreas, brain, kidney, skeletal muscle and lung.
KEGG pathways: Endocytosis; Fc gamma R-mediated phagocytosis
Reactome pathways: Synthesis of PIPs at the plasma membrane; WNT mediated activation of DVL
GO function: 1-phosphatidylinositol-4-phosphate 5-kinase activity (NAS); ATP binding (IEA)
GO process: phosphatidylinositol biosynthetic process (TAS); phosphatidylinositol phosphorylation (NAS); phospholipid metabolic process (TAS); small molecule metabolic process (TAS)
GO component: cytosol (TAS); membrane (IEA); uropod (IDA)
Domains: Phosphatidylinositol-4-phosphate 5-kinase; Phosphatidylinositol-4-phosphate 5-kinase, C-terminal; Phosphatidylinositol-4-phosphate 5-kinase, N-terminal domain; Phosphatidylinositol-4-phosphate 5-kinase, core; Phosphatidylinositol-4-phosphate 5-kinase, core, subgroup